Organism: Arabidopsis thaliana
EC: 2.6.1.52

## Function
Involved in the plastidial phosphorylated pathway of serine biosynthesis (PPSB). Catalyzes the reversible conversion of 3-phosphohydroxypyruvate to phosphoserine.

## Reactions catalysed
Phosphohydroxypyruvic acid + L-Glutamic acid => Oxoglutaric acid + DL-O-Phosphoserine
O-Phospho-4-hydroxy-L-threonine + Oxoglutaric acid => 2-Oxo-3-hydroxy-4-phosphobutanoic acid + L-Glutamic acid

Enzyme or complex: phosphoserine transaminase (Phosphoserine aminotransferase 1, chloroplastic, PSAT1, UniProt Q96255)